Organism: Saccharomyces cerevisiae S288C
Source: Gene Ontology annotations (SGD)

Repressed targets (5):
- CYS3 (S000000010), cystathionine gamma-lyase CYS3: target of DNA-binding transcription factor activity, RNA polymerase II-specific, direct assay, PMID 10611226; target of negative regulation of transcription by RNA polymerase II, mutant phenotype, PMID 10611226
- CLN3 (S000000038), cyclin CLN3: target of DNA-binding transcription factor activity, RNA polymerase II-specific, direct assay, PMID 10611226; target of negative regulation of transcription by RNA polymerase II, mutant phenotype, PMID 10611226
- SMF2 (S000001092), divalent metal ion transporter SMF2: target of negative regulation of transcription by RNA polymerase II, mutant phenotype, PMID 10611226
- CLN1 (S000004812), cyclin CLN1: target of negative regulation of transcription by RNA polymerase II, mutant phenotype, PMID 10611226; target of negative regulation of transcription by RNA polymerase II, mutant phenotype, during or as part of meiotic cell cycle, PMID 10611226; target of negative regulation of transcription by RNA polymerase II, mutant phenotype, PMID 9343412; target of negative regulation of transcription by RNA polymerase II, mutant phenotype, during or as part of cellular response to glucose starvation, PMID 9343412; target of negative regulation of transcription by RNA polymerase II, mutant phenotype, during or as part of cellular response to osmotic stress, PMID 9343412
- CLB2 (S000006323), B-type cyclin CLB2: target of negative regulation of transcription by RNA polymerase II, mutant phenotype, PMID 10611226; target of negative regulation of transcription by RNA polymerase II, mutant phenotype, PMID 11340165

Regulon: XBP1 regulon
Regulator gene: S000001363, Xbp1p
